# Ubiquitin-conjugating enzyme E2 D3 (gene UBE2D3, UniProt Q3ZCF7, BMDBP00971)

Organism: Bos taurus
Type: enzyme
EC: 2.3.2.23, 2.3.2.24
General function: Involved in ATP binding
Specific function: Accepts ubiquitin from the E1 complex and catalyzes its covalent attachment to other proteins. In vitro catalyzes 'Lys-11'-, as well as 'Lys-48'-linked polyubiquitination. Cooperates with the E2 CDC34 and the SCF(FBXW11) E3 ligase complex for the polyubiquitination of NFKBIA leading to its subsequent proteasomal degradation. Acts as an initiator E2, priming the phosphorylated NFKBIA target at positions 'Lys-21' and/or 'Lys-22' with a monoubiquitin. Ubiquitin chain elongation is then performed by CDC34, building ubiquitin chains from the UBE2D3-primed NFKBIA-linked ubiquitin. Acts also as an initiator E2, in conjunction with RNF8, for the priming of PCNA. Monoubiquitination of PCNA, and its subsequent polyubiquitination, are essential events in the operation of the DNA damage tolerance (DDT) pathway that is activated after DNA damage caused by UV or chemical agents during S-phase. Associates with the BRCA1/BARD1 E3 ligase complex to perform ubiquitination at DNA damage sites following ionizing radiation leading to DNA repair. Targets DAPK3 for ubiquitination which influences promyelocytic leukemia protein nuclear body (PML-NB) formation in the nucleus. In conjunction with the MDM2 and TOPORS E3 ligases, functions ubiquitination of p53/TP53. Supports NRDP1-mediated ubiquitination and degradation of ERBB3 and of BRUCE which triggers apoptosis. In conjunction with the CBL E3 ligase, targets EGFR for polyubiquitination at the plasma membrane as well as during its internalization and transport on endosomes. In conjunction with the STUB1 E3 quality control E3 ligase, ubiquitinates unfolded proteins to catalyze their immediate destruction.

## Pathways
Protein modification; Protein ubiquitination

## Associated metabolites
L-Lysine